Zearalenone
Sus scrofa domesticus, Comparative Toxicogenomics Database, MeSH D015025

Interactions in context:
- Zearalenone results in increased cleavage of and results in increased activity of CASP3 protein (PMID 32239165)

Effects on cell and tissue processes:
- Zearalenone results in increased activation of cysteine-type endopeptidase activity involved in apoptotic process, in Endometrium (PMID 32239165)
- Zearalenone results in decreased autophagosome-lysosome fusion, in Endometrium, Cells (PMID 32239165)
- Zearalenone results in decreased embryo implantation, in Endometrium, Embryo, Mammalian (PMID 32239165)
- Zearalenone results in increased positive regulation of autophagy of mitochondrion, in Endometrium, Mitochondria (PMID 32239165)
